Reaction: NAD+ + 6-deoxy-6-nitro-D-Iditol <-> Unknown + NADH + H+ (SABIO-RK)

Ovis aries: L-iditol 2-dehydrogenase (EC 1.1.1.14), SORD (P07846). Source: Substrate specificity of sheep liver sorbitol dehydrogenase (PMID 9461546).
  NAD+ + 6-deoxy-6-nitro-D-Iditol => NADH + H+ + Unknown; tissue liver; pH 7.4, 23.5 °C; concentration(NAD+) 0.001 M, concentration(6-deoxy-6-nitro-D-Iditol) 0.0368 to 0.92 M, kcat/Km(6-deoxy-6-nitro-D-Iditol) 1500 M^-1 s^-1, Km(6-deoxy-6-nitro-D-Iditol) 0.184 M, kcat 0.28 s^-1